# (S)-3-Acetyloctanal
KEGG compound C21139

Properties:
  Formula: C10H18O2
  Exact mass: 170.1307
  Mol weight: 170.2487

Reactions:
  Pyruvate + trans-2-Octenal <=> (S)-3-Acetyloctanal + CO2 (R11141, EC 2.2.1.12)
  (S)-3-Acetyloctanal + Amino acid <=> 2-Methyl-3-n-amyl-dihydropyrrole + 2-Oxo acid (R11672, EC 2.6.1.-)

Pathways:
  Prodigiosin biosynthesis (map00333)
  Metabolic pathways (map01100)
  Biosynthesis of secondary metabolites (map01110)

Modules:
  Prodigiosin biosynthesis, L-proline => prodigiosin (M00837)

Cross-references:
  PubChem: 313046619
